RAD50 (Homo sapiens): relations recorded in Comparative Toxicogenomics Database
This database curates links between chemicals and genes. Its gene-to-gene pairs are inferred by rule, often only because both genes are linked to the same chemical, so the cited papers may not show a direct effect.

RAD50 catalyses a step that precedes the step catalysed by ABCC5 [PMID 21520325, 23978416]; AGT [PMID 21520325, 28235592]; AKR1C2 [PMID 11158055, 21520325]; AKR1C3 [PMID 19010312, 20036328, 21520325, 25463305]; AKR1C4 [PMID 11158055, 21520325]; AKR1D1 [PMID 18624455, 21520325]; CFTR [PMID 21520325, 23978416]; CGA [PMID 18401014, 19228890, 19603415, 20610540, 21520325, 25016925 and 3 more]; CXCL8 [PMID 15780010, 21520325]; FSHB [PMID 15967414, 16837613, 17954979, 19228890, 20660033, 21520325 and 2 more]; INHBA [PMID 20660033, 21520325]; LHB [PMID 15525572, 15967414, 16303614, 16522735, 17379658, 17760987 and 8 more]; SRD5A1 [PMID 21520325, 23183084, 25463305]; TGFB1 [PMID 18635743, 21520325].
RAD50 changes the state of ABCG5 [PMID 17055487, 21520325]; ABCG8 [PMID 17055487, 21520325]; AHR [PMID 10478797, 21520325]; AR [PMID 12676605, 17021048, 17804755, 20438827, 21520325]; BID [PMID 17879260, 20237495, 21520325, 22615136, 23482746]; BRCA1 [PMID 10550055, 10866324, 11114888, 16651405, 23548265]; CASP3 [PMID 21520325, 23482746]; CD44 [PMID 12402308, 19047049, 21520325]; CDK2 [PMID 18850315, 21520325]; CDKN1A [PMID 18850315, 21520325]; CDKN1B [PMID 18850315, 21520325]; CHRNA4 [PMID 11517245, 21520325]; CHRNB2 [PMID 11517245, 21520325]; CRH [PMID 20702571, 21520325]; CRHR1 [PMID 20702571, 21520325]; CYP17A1 [PMID 14522586, 21520325]; CYP2C9 [PMID 21520325, 21768169]; EDN1 [PMID 21520325, 21795739]; ESR2 [PMID 19913605, 21520325]; FOXO1 [PMID 21520325, 21768169]; FOXO3 [PMID 23673518]; G6PC1 [PMID 21520325, 21768169]; GH1 [PMID 15772906, 21520325]; GNRH1 [PMID 10566683, 21520325]; HMMR [PMID 16864594, 21520325].
RAD50 changes the state of HNF4A [PMID 21520325, 21768169]; HSD17B10 [PMID 21520325, 25526675]; IGF1 [PMID 15809018, 21520325]; IGFBP1 [PMID 20085912, 21520325, 26604029]; IGFBP2 [PMID 15809018, 21520325]; IGFBP3 [PMID 15809018, 21520325]; IL11 [PMID 20074812, 21520325]; IL12A [PMID 20130130, 21520325]; IL12B [PMID 20130130, 21520325]; IL6 [PMID 16134523, 17000234, 21520325, 22546503]; INHBA [PMID 17636213, 21520325]; ITIH1 [PMID 21520325]; LEP [PMID 16048798, 21520325]; MAPK1 [PMID 21205633, 21300668]; MAPK3 [PMID 21205633, 21300668]; MMP3 [PMID 16009159, 21520325]; MMP7 [PMID 16009159, 21520325]; NCOA1 [PMID 21520325, 21768169]; NOS3 [PMID 21300668]; NR1I2 [PMID 14613717, 16054614, 21291553, 21520325]; NR1I3 [PMID 21520325, 21768169]; NR3C1 [PMID 16507850, 17509631, 18060946, 21520325]; ORM1 [PMID 8946472, 16901474, 21520325]; ORM2 [PMID 8946472, 21520325]; PCK1 [PMID 21520325, 21768169].
RAD50 changes the state of PGR [PMID 1544902, 4375319, 7414049, 14579009, 14667981, 15189034 and 9 more]; PRL [PMID 20074812, 21520325, 26604029, 32004626]; PTK2 [PMID 17879260, 21520325, 21933904, 23482746]; SHBG [PMID 21520325, 25349334]; STAT5B [PMID 21205633]; TGFB1 [PMID 16403803, 21520325]; TNFAIP6 [PMID 12401803, 21520325]; VEGFA [PMID 16888808, 20067761, 21520325].
RAD50 controls expression of RAD51 [PMID 23548265].
RAD50 controls production of dioxygen [PMID 21300668]; hyaluronic acid [PMID 21520325]; progesterone [PMID 21520325].
RAD50 has its expression controlled by EGF [PMID 2354210]; EGFR [PMID 21787763]; ITGB1; PPARA [PMID 19710929]; TP53 [PMID 36634904].
RAD50 is affected by (-)-epigallocatechin 3-gallate [PMID 22079256]; (20R)-protopanaxadiol [PMID 31805304]; 1-chloro-2,4-dinitrobenzene; 17beta-estradiol [PMID 15802018]; 2,2',4,4'-Tetrabromodiphenyl ether [PMID 26808241]; 2-methylcholine [PMID 21179406]; 4,4'-sulfonyldiphenol [PMID 31945527]; Arsenic [PMID 32920123]; Arsenic Trioxide [PMID 17530438]; Copper [PMID 20931265]; Docetaxel [PMID 20878124]; FR900359 [PMID 37730182]; N,N-dimethylformamide [PMID 26387567]; Nicotine [PMID 16949557]; Ptaquiloside [PMID 22143989]; Resveratrol [PMID 15802018, 22644231]; acrolein [PMID 11329622, 32699268]; afatinib [PMID 21322567, 22242139]; all-trans-retinoic acid [PMID 15498508]; alpha-pinene [PMID 32699268]; arecoline [PMID 17682004]; atrazine [PMID 18585445]; benzamide [PMID 15186837]; benzamidine [PMID 15186837]; benzo[a]pyrene [PMID 27901495].
RAD50 is affected by benzo[a]pyrene diol epoxide I [PMID 19150397]; bisphenol A [PMID 27208089, 29275510, 32145629]; bromoacetate [PMID 19753638]; cadmium atom [PMID 25343777]; cadmium dichloride [PMID 15501611, 26472689]; caffeine [PMID 35688186]; calcium dichloride [PMID 25824407]; calcium silicate [PMID 21762757]; camptothecin [PMID 24792648]; canertinib [PMID 21322567]; carbamazepine [PMID 24752500]; chromium(6+) [PMID 27793765]; cisplatin [PMID 21858171]; clorgyline [PMID 19691856]; cobalt dichloride [PMID 19376846]; copper(II) sulfate [PMID 19549813]; crocidolite asbestos [PMID 15520183, 15626777, 21762757]; cyclosporin A [PMID 20106945]; deoxycholic acid [PMID 14747693, 16213893]; desferrioxamine B [PMID 15626777]; diclofenac [PMID 24752500]; disodium selenite [PMID 18175754]; erlotinib hydrochloride [PMID 12907618, 16891461, 18980991, 21080748, 21613822, 21655094 and 6 more]; flame retardant [PMID 26808241]; flavone [PMID 14750173].
RAD50 is affected by gefitinib [PMID 12906920, 14639003, 14679152, 14747693, 15604279, 15651060 and 17 more]; hydrogen peroxide [PMID 18951874]; isovitexin 8-C-beta-glucoside [PMID 30099686]; ivermectin [PMID 32959892]; lapatinib [PMID 15665275, 16091755, 17192538, 19509167, 20549698, 21794976]; lipopolysaccharide [PMID 22777745]; luteolin [PMID 12168845]; lycopene [PMID 16886892]; magnesium dichloride [PMID 2354210]; manganese(II) chloride [PMID 2354210]; melittin [PMID 22613720]; methyl methanesulfonate [PMID 23649840]; methylmercury chloride [PMID 28001369]; myristicin [PMID 24792648]; neratinib [PMID 21322567, 22242139]; osimertinib [PMID 28237877]; oxybenzone [PMID 36581016]; ozone [PMID 32699268]; paracetamol [PMID 21420995]; perfluorooctane-1-sulfonic acid [PMID 27153767]; pirinixic acid [PMID 19710929]; piroxicam [PMID 21858171]; ponatinib [PMID 19878872]; potassium chromate [PMID 22079256]; quercetin [PMID 12168845, 14750173].
RAD50 is affected by rotenone [PMID 18191903, 29955902]; silicon dioxide [PMID 25351596]; sodium arsenite [PMID 15734884, 17879257, 19414066, 30430156]; tamibarotene [PMID 15498508]; testosterone enanthate [PMID 17440010]; tetrachloroethene [PMID 19031421]; thiosemicarbazone [PMID 20931265]; troglitazone [PMID 19631733]; tyrphostin AG 1478 [PMID 12154034, 12794006, 14569062, 15279711, 15574683, 15706222 and 17 more]; usnic acid [PMID 22777745]; valproic acid [PMID 23179753, 27188386]; vandetanib [PMID 15596048, 15604279, 16940797, 17431108]; volatile organic compound [PMID 32699268]; vorinostat [PMID 16928817, 20531243, 20679231]; wortmannin [PMID 20878124]; zinc pyrithione [PMID 21424779].
RAD50 is in a complex with MRE11 [PMID 8756642, 9590181, 9651580, 9705271, 10346816, 10426999 and 25 more]; NBN [PMID 8756642, 9590181, 9705271, 10346816, 10426999, 10612394 and 20 more].